MNXR173067: Dehydroepiandrosterone sulfotransferase

Reaction: adenosine 3',5'-bisphosphate (MNXM1103458) + H(+) (MNXM1) + dehydroepiandrosterone 3-sulfate (MNXM736990) = 3'-phosphoadenylyl sulfate (MNXM1104555) + 3beta-hydroxyandrost-5-en-17-one (MNXM731293)
Mass and charge balanced.
Compounds:
- adenosine 3',5'-bisphosphate (MNXM1103458; chebi:58343), C10H11N5O10P2, charge -4, SMILES NC1=NC=NC2=C1N=CN2[C@@H]1O[C@H](COP(=O)([O-])[O-])[C@@H](OP(=O)([O-])[O-])[C@H]1O
- H(+) (MNXM1; mnx:PROTON), H, charge 1, SMILES [H+]
- dehydroepiandrosterone 3-sulfate (MNXM736990; chebi:57905), C19H27O5S, charge -1, SMILES C[C@]12CC[C@H](OS(=O)(=O)[O-])CC1=CC[C@@H]1[C@@H]2CC[C@]2(C)C(=O)CC[C@@H]12
- 3'-phosphoadenylyl sulfate (MNXM1104555; chebi:58339), C10H11N5O13P2S, charge -4, SMILES NC1=NC=NC2=C1N=CN2[C@@H]1O[C@H](COP(=O)([O-])OS(=O)(=O)[O-])[C@@H](OP(=O)([O-])[O-])[C@H]1O
- 3beta-hydroxyandrost-5-en-17-one (MNXM731293; chebi:28689), C19H28O2, charge 0, SMILES C[C@]12CC[C@H](O)CC1=CC[C@@H]1[C@@H]2CC[C@]2(C)C(=O)CC[C@@H]12
EC numbers: 2.8.2; 2.8.2.14 (bile-salt sulfotransferase); 2.8.2.15 (steroid sulfotransferase); 2.8.2.2 (alcohol sulfotransferase); 2.8.2.4 (estrone sulfotransferase)

The same reaction in each source database:
- BiGG DHEASULT (Dehydroepiandrosterone sulfotransferase): H+ + Adenosine 3',5'-bisphosphate + Dehydroepiandrosterone sulfate = 3'-Phosphoadenylyl sulfate + Dehydroepiandrosterone
- KEGG R03405 (3'-phosphoadenylylsulfate:alcohol sulfotransferase): 3'-Phosphoadenylyl sulfate + Dehydroepiandrosterone <=> Adenosine 3',5'-bisphosphate + Dehydroepiandrosterone sulfate
- MetaCyc RXN-20214: 3'-phosphoadenylyl-sulfate + 3-beta-hydroxyandrost-5-en-17-one => adenosine 3',5'-bisphosphate + 3-beta-hydroxyandrost-5-en-17-one 3-sulfate + H+
- Rhea 51216: 3beta-hydroxyandrost-5-en-17-one + 3'-phosphoadenylyl sulfate = dehydroepiandrosterone 3-sulfate + adenosine 3',5'-bisphosphate + H(+)
- SABIO-RK 9168: 3'-Phosphoadenylyl sulfate + 3beta-Hydroxyandrost-5-en-17-one = Adenosine 3',5'-bisphosphate + 3beta-Hydroxyandrost-5-en-17-one 3-sulfate
- ModelSEED rxn02445 (3'-phosphoadenylylsulfate:alcohol sulfotransferase; R03405): 3-phosphoadenylylsulfate + DHA = Adenosine 3-5-bisphosphate + H+ + Dehydroepiandrosterone sulfate
- VMH DHEASULT: Phosphoadenosine phosphosulfate + 3beta-hydroxyandrost-5-en-17-one => h + adenosine 3,5-bismonophosphate(4-) + 3beta-hydroxyandrost-5-en-17-one 3-sulfate(1-)
